ModelSEED biochemistry: compounds

torvoside J (cpd34673): formula C39H64O13, charge 0, mass 740.927; SMILES CC1COC2(OC3CC4C5C[C@H](O[C@@H]6O[C@H](C)[C@@H](O)[C@H](O[C@@H]7O[C@@H](C)[C@H](O)[C@@H](O)[C@H]7O)[C@H]6O)[C@H]6C[C@@H](O)CC[C@]6(C)C5CC[C@]4(C)C3[C@@H]2C)C(O)C1; InChIKey DRLHUZGVDNWMNU-ITZKHWFJSA-N; MetaCyc CPD-15884
12',8-diapocarotene-12',8-dial (cpd34674): formula C15H18O2, charge 0, mass 230.306; SMILES C/C(C=O)=C\C=C\C=C(C)\C=C\C=C(/C)C=O; InChIKey SMBNPLHCLLYLPU-LWDLGRCGSA-N; MetaCyc CPD-21156
maritinamine (cpd34675): formula C16H22NO3, charge 1, mass 275.347; SMILES COc1cc2c(cc1O)C[NH+]1CC[C@@]23CC[C@@H](O)C[C@H]13; InChIKey CTECRPNIWSEFRW-RLCCDNCMSA-O; MetaCyc CPD-19424; reaction: Acceptor + maritinamine <=> Donor-H2 + (10bR,4aS)-oxomaritinamine (rxn43889)
GDP-6-deoxy-D-altro-heptose (cpd34677): formula C17H25N5O16P2, charge -2, mass 617.356; SMILES Nc1nc2c(ncn2[C@@H]2O[C@H](COP(=O)([O-])OP(=O)([O-])O[C@H]3O[C@H](CCO)[C@@H](O)[C@@H](O)[C@@H]3O)[C@@H](O)[C@H]2O)c(=O)[nH]1; InChIKey VDPAWTVPGFAPPP-FCWXSALYSA-L; MetaCyc CPD-17409; reaction: NADPH + H+ + GDP-6-deoxy-4-keto-D-arabino-heptose <=> NADP + GDP-6-deoxy-D-altro-heptose (rxn42015)
2-hydroxy-1-phenyl-1-propanone (cpd34678): formula C9H10O2, charge 0, mass 150.177; SMILES CC(=O)C(O)c1ccccc1; InChIKey ZBFFNPODXBJBPW-UHFFFAOYSA-N; synonyms 2-Hydroxypropiophenone; 2-hydroxy-1-phenylpropan-1-one; 2-hydroxypropiophenone; alpha-hydroxypropiophenone; MetaCyc CPD-15061; ChEBI 63553; reaction: NADP + 2-hydroxy-1-phenyl-1-propanone <=> NADPH + H+ + Pyruvophenone (rxn42907)
benzyl alcohol 6-O-beta-D-xylopyranosyl-beta-D-glucopyranoside (cpd34679): formula C18H26O10, charge 0, mass 402.397; SMILES O[C@@H]1[C@@H](O)[C@H](OCc2ccccc2)O[C@H](CO[C@@H]2OC[C@@H](O)[C@H](O)[C@H]2O)[C@H]1O; InChIKey WOGBNISMMIOPAZ-NWQIESHVSA-N; synonyms benzyl alcohol xylopyranosyl-(1->6)-glucopyranoside; benzyl beta-primeveroside; phenylmethyl 6-O-beta-D-xylopyranosyl-beta-D-glucopyranoside; MetaCyc CPD-14734; reaction: H2O + benzyl alcohol 6-O-beta-D-xylopyranosyl-beta-D-glucopyranoside <=> Phenylcarbinol + beta-Primeverose (rxn43897)
(3E)-2-oxopent-3-enoate (cpd34681): formula C5H5O3, charge -1, mass 113.093; SMILES C/C=C/C(=O)C(=O)[O-]; InChIKey IWARWSDDJHGZOW-NSCUHMNNSA-M; MetaCyc CPD-14441; reaction: (2Z)-2-hydroxypenta-2,4-dienoate <=> (3E)-2-oxopent-3-enoate (rxn43894)
(3S,4S,5S,6R)-3,4,5-Trihydroxy-6-(hydroxymethyl)tetrahydro-2H-pyran-2-one (cpd34684): formula C6H10O6, charge 0, mass 178.141; SMILES O=C1O[C@H](CO)[C@@H](O)[C@H](O)[C@@H]1O; InChIKey PHOQVHQSTUBQQK-MBMOQRBOSA-N; synonyms D-mannonic acid delta-lactone; D-mannono-1,5-lactone; mannono-delta-lactone; MetaCyc CPD-14780; reaction: O2 + D-Mannose => H2O2 + (3S,4S,5S,6R)-3,4,5-Trihydroxy-6-(hydroxymethyl)tetrahydro-2H-pyran-2-one (rxn46674)
2-(2,6-dinitrophenoxy)-propanoate (cpd34686): formula C9H7N2O7, charge -1, mass 255.163; SMILES CC(Oc1c([N+](=O)[O-])cccc1[N+](=O)[O-])C(=O)[O-]; InChIKey KCDGXLLLUFWFGY-UHFFFAOYSA-M; synonyms 2-(2,6-dinitrophenoxy)-propionate; MetaCyc CPD-19609
L-allocystathionine (cpd34687): formula C7H14N2O4S, charge 0; SMILES [NH3+][C@H](CCSC[C@H]([NH3+])C(=O)[O-])C(=O)[O-]; InChIKey ILRYLPWNYFXEMH-UHNVWZDZSA-N; MetaCyc CPD0-2539
(4Z,8Z,12Z,16Z)-4,8,12,16-tetramethyl-20-oxohenicosa-4,8,12,16-tetraenal (cpd34692): formula C25H40O2, charge 0, mass 372.59; SMILES CC(=O)CC/C=C(/C)CC/C=C(/C)CC/C=C(/C)CC/C=C(/C)CCC=O; InChIKey AUAQHZRUZZNMIN-WOODHJLYSA-N; MetaCyc CPD-20492; reaction: O2 + cis-14-isoprene <=> (4Z,8Z,12Z,16Z,20Z)-4,8,12,16,20-pentamethyl-24-oxopentacosa-4,8,12,16,20-pentaenal + (4Z,8Z,12Z)-4,8,12-trimethyl-16-oxoheptadeca-4,8,12-trienal + (4Z,8Z,12Z,16Z,20Z,24Z)-4,8,12,16,20,24-hexamethyl-28-oxononacosa-4,8,12,16,20,24-hexaenal + (4Z,8Z,12Z,16Z)-4,8,12,16-tetramethyl-20-oxohenicosa-4,8,12,16-tetraenal (rxn43823)
asperthecin (cpd34694): formula C15H10O8, charge 0, mass 318.239; SMILES O=C1C(=O)c2c(c(O)c3c(O)c(O)cc(O)c3c2O)C=C1CO; InChIKey VEKTVRGQRMSJGI-UHFFFAOYSA-N; MetaCyc CPD-17878
a partially deacetylated poly-beta-1,6-N-acetyl-D-glucosamine (fragment 2) (cpd34696): formula C22H39N3O15R, charge 1; SMILES *O[C@@H]1O[C@H](CO[C@@H]2O[C@H](CO[C@@H]3O[C@H](CO)[C@@H](O)[C@H](O)[C@H]3[NH3+])[C@@H](O)[C@H](O)[C@H]2NC(C)=O)[C@@H](O)[C@H](O)[C@H]1NC(C)=O; MetaCyc CPD-21407; reaction: H2O + a partially deacetylated poly-beta-1,6-N-acetyl-D-glucosamine I <=> a partially deacetylated poly-beta-1,6-N-acetyl-D-glucosamine (fragment 1) + a partially deacetylated poly-beta-1,6-N-acetyl-D-glucosamine (fragment 2) (rxn41050)
6,7-dehydrobaicalein (cpd34699): formula C15H7O5, charge -1, mass 268.225; SMILES O=C1[CH-]c2oc(-c3ccccc3)cc(=O)c2C(=O)C1=O; InChIKey FJPIYKBYGCDAFE-UHFFFAOYSA-N; MetaCyc CPD-15172; reaction: H2O2 + Baicalein => 2 H2O + 6,7-dehydrobaicalein (rxn41698)
3,4,5-tribromobenzene-1,2-diol (cpd34701): formula C6H3Br3O2, charge 0, mass 346.8; SMILES Oc1cc(Br)c(Br)c(Br)c1O; InChIKey HHRZYEXLGLQGKQ-UHFFFAOYSA-N; synonyms 3,4,5-tribromocatechol; MetaCyc CPD-20609
cytochrome c (cpd34702): formula C42H54N8O6S2, charge 0, mass 830.051; SMILES CNC(=O)C([NH3+])CSC(C)C1=C(C)c2cc3[nH]c(cc4[nH]c(cc5nc(cc1n2)C(C)=C5CCC(=O)[O-])c(CCC(=O)[O-])c4C)c(C)c3C(C)SCC([NH3+])C(=O)NC; InChIKey DAWSJUFONOYCDF-HXHTVGELSA-N; synonyms cytorest; myohematin; MetaCyc CPD-16495
1-aminobenzotriazole (cpd34703): formula C6H6N4, charge 0, mass 134.14; SMILES Nn1nnc2ccccc21; InChIKey JCXKHYLLVKZPKE-UHFFFAOYSA-N; synonyms benzotriazol-1-amine; MetaCyc CPD-20018
olivoretin C (cpd34704): formula C29H43N3O2, charge 0, mass 465.678; SMILES C=C[C@@]1(C)CC[C@](C)(C(C)C)c2c1cc1c3c(c[nH]c23)C[C@@H](COC)NC(=O)[C@H](C(C)C)N1C; InChIKey SPQULBFESHXGLU-ZVYOULDASA-N; MetaCyc CPD-18342
marinolic acid A (cpd34705): formula C25H41O9, charge -1, mass 569.754; SMILES C/C(=C\C(=O)OCCCCCCCC(=O)[O-])[C@@H](O)[C@@H]1OC[C@H](C/C=C/[C@@H](C)[C@H](C)O)[C@@H](O)[C@H]1O; InChIKey COOQCFXTNQYDDB-BCOZJEEWSA-M; MetaCyc CPD-21452
urolithin A 8-O-glucuronide (cpd34706): formula C19H15O10, charge -1, mass 403.321; SMILES O=C([O-])[C@H]1O[C@@H](Oc2ccc3c(c2)c(=O)oc2cc(O)ccc23)[C@H](O)[C@@H](O)[C@@H]1O; InChIKey QMPHAAMUHRNZSL-KSPMYQCISA-M; MetaCyc CPD-20723; reaction: UDPglucuronate + 3,8-dihydroxy-urolithin => UDP + H+ + urolithin A 8-O-glucuronide (rxn43603)
formyl-methanofuran b (cpd34711): formula C30H37N5O12, charge -2, mass 659.649; SMILES [NH3+][C@@H](CCC(=O)N[C@@H](CCC(=O)N[C@@H](CCC(=O)NCCc1ccc(OCc2coc(CNC=O)c2)cc1)C(=O)[O-])C(=O)[O-])C(=O)[O-]; InChIKey ZWLGIEIJZFQVEE-HJOGWXRNSA-L; MetaCyc CPD-17232
gallidermin (cpd34712): formula C98H144N25O23S4, charge 3, mass 2167.601; SMILES C/C=C(\NC(=O)C(CCCC[NH3+])NC(=O)C(C)NC(=O)C1CSC(C)C(NC(=O)C2CSCC(NC(=O)C(C)NC(=O)C([NH3+])C(C)CC)C(=O)NC(CCCC[NH3+])C(=O)NC(Cc3ccccc3)C(=O)NC(CC(C)C)C(=O)N2)C(=O)N2CCCC2C(=O)NCC(=O)N1)C(=O)NCC(=O)NC1CSCC2NC(=O)C(Cc3ccc(O)cc3)NC(=O)C(CS/C=C/NC2=O)NC(=O)C(CC(N)=O)NC(=O)C(Cc2ccccc2)NC1=O; InChIKey AHMZTHYNOXWCBS-NOYMNTDDSA-Q; MetaCyc CPD-19316
phosphatidylglycerol (1,2-dicis-vaccenoyl) (cpd34713): formula C42H78O10P, charge -1, mass 774.046; SMILES CCCCCC/C=C\CCCCCCCCCC(=O)OC[C@H](COP(=O)([O-])OC[C@@H](O)CO)OC(=O)CCCCCCCCC/C=C\CCCCCC; InChIKey SOLXJHKVRWSNJX-HKFASTTNSA-M; synonyms phosphatidylglycerol (1,2-bis-cis-vaccenoyl); phosphatidylglycerol (dioctadec-11-enoyl, n-C18:1); MetaCyc CPD-18396
cytosyl-alpha-L-arabinopyranose (cpd34714): formula C9H13N3O5, charge 0, mass 243.219; SMILES Nc1ccn([C@@H]2OC[C@@H](O)[C@H](O)[C@H]2O)c(=O)n1; InChIKey UGJBVRSUYCCUKX-PXBUCIJWSA-N; MetaCyc CPD-17176; reaction: 2 S-Adenosyl-L-methionine + 3 H+ + 2 Reduced-flavodoxins + cytosyl-beta-D-glucuronate <=> CO2 + 2 L-Methionine + 2 5'-Deoxyadenosine + 2 Oxidized-flavodoxins + cytosyl-alpha-L-arabinopyranose (rxn42837)
(+)-7-epi-jasmonoyl-L-phenylalanine (cpd34715): formula C21H26NO4, charge -1, mass 356.441; SMILES CC/C=C\C[C@@H]1C(=O)CC[C@@H]1CC(=O)N[C@@H](Cc1ccccc1)C(=O)[O-]; InChIKey BYYWRCJZFSTRMQ-JNPKKTEJSA-M; synonyms (+)-7-iso-JA-L-Phe; (+)-7-iso-jasmonate-L-phenylalanine; (+)-7-iso-jasmonic acid L-phenylalanine; (+)-7-iso-jasmonic acid L-phenylalanine conjugate; (+)-7-iso-jasmonoyl-L-phenylalanine; (+)-7-iso-jasmonyl-L-phenylalanine; (+)-7-iso-phenylalanine L-jasmonate conjugate; MetaCyc CPD-19817; reaction: O2 + Reduced flavin + (+)-7-epi-jasmonoyl-L-phenylalanine <=> H2O + H+ + Flavin + (+)-7-epi-12-hydroxyjasmonoyl-L-phenylalanine (rxn41124)
8-O-methyl-13-hydroxynorjavanicin (cpd34717): formula C15H13O7, charge -1, mass 305.263; SMILES COc1cc(OC)c2c(c1O)C(=O)[C-](CC(C)=O)C(=O)C2=O; InChIKey WXIJIFIPZAJQRA-UHFFFAOYSA-N; MetaCyc CPD-18191; reaction: 8-O-methyl-13-carboxynorjavanicin => CO2 + 8-O-methyl-13-hydroxynorjavanicin (rxn42592)
2E,4E,6E-allofarnesene (cpd34718): formula C15H24, charge 0, mass 204.355; SMILES C/C=C(C)/C=C/C=C(\C)CCC=C(C)C; InChIKey JEKGHHPMLRLCIW-DEAWSWFZSA-N; MetaCyc CPD-20097
4-methyl-5-oxooctanedioate (cpd34720): formula C9H12O5, charge -2, mass 200.191; SMILES CC(CCC(=O)[O-])C(=O)CCC(=O)[O-]; InChIKey YLFNYESJYNTRNR-UHFFFAOYSA-L; synonyms MOODA; MetaCyc CPD-21421
CDP-1-cis-vaccenoyl-2-palmitoleoylglycerol (cpd34721): formula C46H79N3O15P2, charge -2, mass 976.089; SMILES CCCCCC/C=C\CCCCCCCCCC(=O)OC[C@H](COP(=O)([O-])OP(=O)([O-])OC[C@H]1O[C@@H](n2ccc(N)nc2=O)[C@H](O)[C@@H]1O)OC(=O)CCCCCCC/C=C\CCCCCC; InChIKey ULTWNYMRCNQYCB-XVIJQODFSA-L; MetaCyc CPD-18357
(3R,4S)-3,4,5-trihydroxy-2-oxopentanal (cpd34723): formula C5H8O5, charge 0, mass 148.115; SMILES O=CC(=O)[C@@H](O)[C@@H](O)CO; InChIKey VDSAQEDKJUSZPS-CRCLSJGQSA-N; synonyms 2-keto-L-xylose; L-lyxosone; L-threo-2-pentosulose; L-xylosone; MetaCyc CPD-14964
4-[(1E,3Z)-4-(4-Hydroxyphenyl)-2,3-diisocyano-1,3-butadien-1-yl]phenol (cpd34724): formula C18H12N2O2, charge 0, mass 288.305; SMILES [C-]#[N+]C(=C\c1ccc(O)cc1)/C(=C\c1ccc(O)cc1)[N+]#[C-]; InChIKey YBMVKDUTYAGKEW-MJZABRMRSA-N; synonyms xanthocillin; MetaCyc CPD-20760
C31 beta-D-mannosyl phosphomycoketide (cpd34725): formula C37H74O9P, charge -1, mass 693.96; SMILES CCCCCC[C@H](C)CCC[C@H](C)CCC[C@H](C)CCC[C@H](C)CCC[C@H](C)CCCOP(=O)([O-])O[C@H]1O[C@H](CO)[C@@H](O)[C@H](O)[C@@H]1O; InChIKey UEKNJOPNIRUJDK-AGFMWDODSA-M; synonyms beta-D-mannosyl C31-phosphomycoketide; MetaCyc CPD-18609
kaempferol 3-O-(3"-O-p-coumaroyl)-glucoside (cpd34728): formula C30H25O13, charge -1, mass 594.528; SMILES O=C(/C=C/c1ccc(O)cc1)O[C@@H]1[C@@H](O)[C@H](Oc2c(-c3ccc(O)cc3)oc3cc([O-])cc(O)c3c2=O)O[C@H](CO)[C@H]1O; InChIKey VNHVNFCIDMAHID-CSUGHPSWSA-M; synonyms kaempferol 3-O-(3"-O-4-coumaroyl)-glucoside; MetaCyc CPD-14988; reaction: CoA + kaempferol 3-O-(3"-O-p-coumaroyl)-glucoside => 4-Coumaroyl-CoA + Kaempferol 3-O-glucoside (rxn47118)
gentisate 5-O-beta-D-xylopyranoside (cpd34729): formula C12H13O8, charge -1, mass 285.23; SMILES O=C([O-])c1cc(O[C@H]2OC[C@@H](O)[C@H](O)[C@H]2O)ccc1O; InChIKey OGFQCMFLQIYVSQ-DTHBNOIPSA-M; synonyms gentisic acid 5-O-beta-D-xylopyranoside; MetaCyc CPD-19191; reaction: UDP-xylose + Gentisate => UDP + H+ + gentisate 5-O-beta-D-xylopyranoside (rxn58096)
(2E,15Z)-2,4,6-trimethyl-tetracosa-2,15-dienoate (cpd34730): formula C27H49O2, charge -1, mass 405.683; SMILES CCCCCCCC/C=C\CCCCCCCC[C@H](C)C[C@H](C)/C=C(\C)C(=O)[O-]; InChIKey KPNSOKYZIINHDY-HPSLZBFOSA-M; synonyms C27-mycolipodienoate; C27-mycolipodienoic acid; MetaCyc CPD-18584
mupirocin W2 (cpd34731): formula C24H41O8, charge -1, mass 457.583; SMILES C/C(=C\C(=O)OCCCCCCC(=O)[O-])C[C@H](O)[C@H](O)[C@@H]1O[C@@H](C[C@@H](C)[C@H](C)O)C[C@H]1C; InChIKey LJUOAPYRUMXMBC-MTXFZFMFSA-M; MetaCyc CPD-21458
micafungin (cpd34732): formula C56H70N9O23S, charge -1, mass 1270.283; SMILES CCCCCOc1ccc(-c2cc(-c3ccc(C(=O)N[C@H]4C[C@@H](O)[C@@H](O)NC(=O)[C@@H]5[C@@H](O)[C@@H](C)CN5C(=O)[C@H]([C@H](O)CC(N)=O)NC(=O)[C@H]([C@H](O)[C@@H](O)c5ccc(O)c(OS(=O)(=O)[O-])c5)NC(=O)[C@@H]5C[C@@H](O)CN5C(=O)[C@H]([C@@H](C)O)NC4=O)cc3)no2)cc1; InChIKey PIEUQSKUWLMALL-YABMTYFHSA-M; MetaCyc CPD-17737